Guanine
organism not stated, Comparative Toxicogenomics Database, MeSH D006147

Interactions in context:
- PNP protein results in increased chemical synthesis of Guanine (PMID 12730608)

Effects on cell and tissue processes:
- [Temozolomide results in increased DNA alkylation] which results in increased methylation of Guanine, in Brain (PMID 36176197)
